B4GAT1 (HGNC:15685)
Organism: Homo sapiens
Type: Gene Ontology causal activity model

Activities:
1. N-acetyllactosaminide beta-1,3-N-acetylglucosaminyltransferase activity, enabled by B4GAT1 [direct assay: PMID 14706853]

Gene products: B4GAT1